ECM3 (SGD:S000005618)
GO-CAM causal activity model. Organism: Saccharomyces cerevisiae S288C.

Annotated activities:
- ECM3 has no recorded biological process [GO_REF:0000015]
Other statements:
- ECM3 (located in cytoplasm) [PMID 22842922]
- ECM3 (located in endoplasmic reticulum) [PMID 26928762]